# HDAC1-associated core complex cII

Organism: Homo sapiens
Source: CORUM
Purification: anti bait coimmunoprecipitation; anti tag coimmunoprecipitation; cosedimentation through density gradient
Reference: PMID 11102443

Since the authors did not specify GATAD2, we used isoform GATAD2A.

Subunits (9):
- CHD3 (chromodomain helicase DNA binding protein 3): Chromodomain-helicase-DNA-binding protein 3
- GATAD2A (GATA zinc finger domain containing 2A): Transcriptional repressor p66-alpha
- HDAC1 (histone deacetylase 1): Histone deacetylase 1
- MBD2 (methyl-CpG binding domain protein 2): Methyl-CpG-binding domain protein 2
- MBD3 (methyl-CpG binding domain protein 3): Methyl-CpG-binding domain protein 3
- MTA2 (metastasis associated 1 family member 2): Metastasis-associated protein MTA2
- RBBP4 (RB binding protein 4, chromatin remodeling factor): Histone-binding protein RBBP4
- RBBP7 (RB binding protein 7, chromatin remodeling factor): Histone-binding protein RBBP7
- RCOR1 (REST corepressor 1): REST corepressor 1

Functions: DNA binding; histone deacetylase activity; nucleus; DNA topological change; negative regulation of DNA-templated transcription; chromosome organization
